Pathway figure: NEK1 and NEK2 play key roles in the DDR pathway
Paper: On Broken Ne(c)ks and Broken DNA: The Role of Human NEKs in the DNA Damage Response. Isadora Carolina Betim Pavan, et al. Cells. 2021 Mar;10(3):507. PMC7997185, Figure 1
Automatic matches of the figure's words to Homo sapiens gene names (unchecked): BCL10, SSB, TLK1, NEK1, ATM, ATR, ATRIP, MSH6, FANCA, VHL, MRE11, NEK2, NPM1, CDC25A, CDK1

Caption: NEK1 and NEK2 play key roles in the DDR pathway. NEK1 is required for replication fork stability by phosphorylating Rad54 at S572. Moreover, the TLK1 > NEK1 > ATR > CHK1 axis plays a major role in DDR, involving cell cycle arrest through CDC25A phosphorylation and CDK1 inhibition. TLK1 phosphorylates NEK1 at T141 and NEK1 interacts with ATR, promoting the stabilization of ATR-ATRIP complex and autophosphorylation of ATR at T1989. NEK2 regulates centrosome disjunction since ATM activates the PP1 phosphatase, which in turn dephosphorylates NEK2, leading to the inhibition of centrosome splitting. The PP1a phosphatase activation also counteracts the NEK2-dependent phosphorylation of NPM/B23, which stabilizes the ARF pathway. NEK2 also upregulates the Wnt1/β-catenin pathway.
